EFNA4-EFNA3
Organism: Homo sapiens
Identifier: B4DXG7

Regulation collected from pathway and interaction resources:
Signalling regulators without a cited paper, each acts on EFNA4-EFNA3: EPHA1, EPHA2, EPHA4, EPHA7, EPHA8, EPHB1 [Ramilowski2015]

Intercellular roles and location: cell surface, cell surface ligand, ligand, receptor